Organism: Clostridium kluyveri (strain ATCC 8527 / DSM 555 / NBRC 12016 / NCIMB 10680 / K1)

Sub-pathway: 5-aminolevulinate from L-glutamyl-tRNA(Glu)
Step 1 of 2: Glutamyl-tRNA reductase, gene hemA (CKL_0657), UniProt A5N5Y0, EC 1.2.1.70
  (S)-4-amino-5-oxopentanoate + tRNA(Glu) + NADP(+) = L-glutamyl-tRNA(Glu) + NADPH + H(+) [RHEA:12344]
  Function: Catalyzes the NADPH-dependent reduction of glutamyl-tRNA(Glu) to glutamate 1-semialdehyde (GSA).
  Evidence for the pathway: by sequence model
Step 2 of 2: Glutamate-1-semialdehyde 2,1-aminomutase, gene hemL (CKL_0658), UniProt A5N5Y1, EC 5.4.3.8
  (S)-4-amino-5-oxopentanoate = 5-aminolevulinate [RHEA:14265]
  Cofactors: pyridoxal 5'-phosphate
  Location: Cytoplasm
  Evidence for the pathway: by sequence model

Pathway: protoporphyrin-IX biosynthesis (porphyrin-containing compound metabolism) in Clostridium kluyveri (strain ATCC 8527 / DSM 555 / NBRC 12016 / NCIMB 10680 / K1).
